MNXR183059: reaction in the MetaNetX namespace

Reaction: CMP (MNXM1103302) + 3',8'-LD1 (MNXM13366) = CMP-N-acetyl-beta-neuraminate (MNXM1103953) + Sialyl-3-paragloboside (MNXM739851)
Not balanced or not checked.
Compounds:
- CMP (MNXM1103302; chebi:60377), C9H12N3O8P, charge -2, SMILES NC1=NC(=O)N([C@@H]2O[C@H](COP(=O)([O-])[O-])[C@@H](O)[C@H]2O)C=C1
- 3',8'-LD1 (MNXM13366; keggG:G00064)
- CMP-N-acetyl-beta-neuraminate (MNXM1103953; chebi:57812), C20H29N4O16P, charge -2, SMILES CC(=O)N[C@H]1[C@H]([C@H](O)[C@H](O)CO)O[C@](OP(=O)([O-])OC[C@H]2O[C@@H](N3C=CC(N)=NC3=O)[C@H](O)[C@@H]2O)(C(=O)[O-])C[C@@H]1O
- Sialyl-3-paragloboside (MNXM739851; seedM:cpd21550)

The same reaction in each source database:
- ModelSEED rxn39592: CMP-N-acetylneuraminate + Sialyl-3-paragloboside = CMP + 3',8'-LD1
